a 2,3-saturated aldehyde (cpd40361) in ModelSEED biochemistry

formula C2H3OR, charge 0; SMILES *CC=O

Synonyms: alpha-CH2-containing aldehydes; alpha-methylene aldehyde; alpha-methylene aldehydes

ChEBI 73359

Formed in:
- H2O + 1-Alkenylglycerophosphoethanolamine <=> Glycerophosphoethanolamine + a 2,3-saturated aldehyde (rxn49105)
- H2O + 1-Alkenylglycerophosphocholine <=> Glycerophosphocholine + a 2,3-saturated aldehyde (rxn49486)